# Diethylstilbestrol (USP/INN)
KEGG drug D00577
Also called: Stilbestrol (TN)

## Properties
* Formula: C18H20O2
* Exact mass: 268.1463
* Mol weight: 268.35

## Efficacy
* Tocolytic, Estrogen receptor agonist

## Targets
* NR3A (ESR)

## Pathways of the targets
* Estrogen signaling pathway (hsa04915)

## Class
* Hormonal agent
* DG01584  Estrogen receptor agonist

## Classification
* Anatomical Therapeutic Chemical (ATC) classification > G GENITO URINARY SYSTEM AND SEX HORMONES > G03 SEX HORMONES AND MODULATORS OF THE GENITAL SYSTEM > G03C ESTROGENS > G03CB Synthetic estrogens, plain > G03CB02 Diethylstilbestrol
* Anatomical Therapeutic Chemical (ATC) classification > G GENITO URINARY SYSTEM AND SEX HORMONES > G03 SEX HORMONES AND MODULATORS OF THE GENITAL SYSTEM > G03C ESTROGENS > G03CC Estrogens, combinations with other drugs > G03CC05 Diethylstilbestrol
* Anatomical Therapeutic Chemical (ATC) classification > L ANTINEOPLASTIC AND IMMUNOMODULATING AGENTS > L02 ENDOCRINE THERAPY > L02A HORMONES AND RELATED AGENTS > L02AA Estrogens > L02AA01 Diethylstilbestrol
* Risk category of Japanese OTC drugs > First-class OTC drugs > Inorganic and organic chemicals > Diethylstilbestrol
* Drug groups > Hormonal agent > DG01584  Estrogen receptor agonist > DG00466  Diethylstilbestrol
* Target-based classification of drugs > Nuclear receptors > Estrogen like receptors > Estrogen receptor > NR3A (ESR)
* Prodrugs [br08324.html]

## Comment
* Same as: C07620
* ATC code: G03CB02 G03CC05 L02AA01
* Chemical structure group: DG00466

## Cross-references
* CAS: 56-53-1
* PubChem: 7847643
* ChEBI: 41922
* PDB-CCD: DES[PDBj]
* LigandBox: D00577
* J-GLOBAL: J2.801K
